Metabolic reprogramming to form metastatic tumors
Metabolic Reprogramming of Cancer Cells during Tumor Progression and Metastasis. Kenji Ohshima, et al. Metabolites. 2021 Jan;11(1):28. PMC7824065, F6

Metabolic reprogramming to form metastatic tumors. The metabolic pathways and enzymes involved in enabling cancer metastasis include those of (A) amino acids, (B) pyruvate, lactate and acetate, and (C) pentose phosphate pathway and glutathione synthesis. ASNS; asparagine synthetase, EMT; epithelial-to-mesenchymal transition, PRODH; proline dehydrogenase, PHGDH; phosphoglycerate dehydrogenase, αKG; α-ketoglutarate, MCT1; monocarboxylate transporter 1, ACSS2; acetyl-CoA synthetase 2, PPP; pentose phosphate pathway, GSH; glutathione-SH.

Candidate Homo sapiens genes, from OCR of the figure and alias matching: ASNS, PRODH, PHGDH, ACSS2
